Curated chemical-gene interactions, Comparative Toxicogenomics Database
Organism: Rattus norvegicus

Effects on cell and tissue processes:
- [colistinmethanesulfonic acid affects pyrimidine nucleotide metabolic process] which affects the abundance of the compound, in Kidney (PMID 35189178)
- [colistinmethanesulfonic acid affects pyrimidine nucleotide metabolic process] which results in increased abundance of the compound, in Liver (PMID 35189178)

Compound: Uridine Diphosphate Galactose (MeSH D014531)
